xyloglucan biosynthesis

Organisms with evidence: Arabidopsis thaliana, Arabidopsis thaliana, Pisum sativum
Source: PlantCyc 17.0

Identifier: PWY-5936
Pathway class: Polysaccharide Biosynthesis
Expected taxonomic range: Viridiplantae
References: PMID 17011813, 12837954, 12032363, 8252539, 17488821, 16982611, 18557833, 15020758, 11854459

Summary:
General Background Xyloglucan is the major component of the hemicellulose in cell walls of dicotyledon type I and non-graminaceous monocotyledons plants. It also exists in some seeds of trees growing in the tropical zone. Xyloglucan interacts with cellulose microfibrils via hydrogen bonds to form a structural network that is assumed to play a key role in cell wall integrity. Cross-linking between the xyloglucan chains is a major factor in the stability of the resulting three-dimensional matrix. Xyloglucan has a backbone of β-1,4-linked glucose residues, most of which are substituted in C-6 by α-D-xylosyl residues [PMID 8252539]. Some of the xylosyl residues are further substituted by (1,2)-β-D-galactosyl residues, and some of the galactosyl residues are capped by (1,2)-α-L-fucose [PMID 12837954, 17011813]. A common terminology uses G for basic non-substituted glucosyl units within a xylosylglycan, X for glucose residues substituted by α-D-xylose, L for glucose residues substituted by α-D-xylose and β-D-galactose, and F for glucose residues substituted by α-D-xylose, β-D-galactose and α-L-fucose. Fucosyl residues are typically absent from seed xyloglucans but present on the xyloglucans in the vegatative portions of the same plant. Most xylosylglucans consist of repeating heptasaccharide XXXG units. The average molecular weight of xyloglucan is more than 50 000. About This Pathway The biosynthesis of xyloglucan is still not well understood. It is well established that xyloglucan is assembled within Golgi stacks and transported in Golgi-derived vesicles to the cell wall. The glucan synthase that is involved in xyloglucan synthesis is likely encoded by CSLC4 gene, characterized from Nasturtium and Arabidopsis [PMID 17488821]. Three xyloglucan 6-xylosyltransferase enzymes that catalyze the transfer of xylose from UDP-α-D-xylose onto β(1,4)-linked glucan chains have been reported from Arabidopsis thaliana [PMID 12032363, 16982611, 18557833]. Two of the enzymes (XT1 and XT2) were shown to preferentially add one xylose to unsubstituted glucans at the second position from the non-reducing end. When using cellohexaose (GGGGGG), the preferred substrate, the enzymes produced mostly GGXGGG, with GGXXGG also formed after long incubations with a high substrate ratio [PMID 16982611]. While the activity of the third enzyme, AT1G74380, has not been well characterized, it has been shown that a mutant lacking it shows a reduced xyloglucan content [PMID 18557833]. A xyloglucan galactosyltransferase (KAM1) that attaches an α-L-D-galactose residue specifically to the third xylose residue within the XXXG core structure has been reported from Arabidopsis [PMID 12837954]. Other galactosyltransferases may be necessary for galactosylation of other opsitions [PMID 15020758]. Finally, the Arabidopsis xyloglucan α-1,2-fucosyltransferase (AtFUT1) that attaches an α-L-fucose residue to the third xylose residue within the XXXG core structure has been identified and characterized [PMID 11854459].

Reaction steps:
1. UDP-α-D-glucose + a 1,4-β-D-glucan => a 1,4-β-D-glucan + UDP (EC 2.4.1.168; RXN-12419)
   enzyme: xyloglucan glycosyltransferase [Arabidopsis thaliana], encoded by CSLC4 (AT3G28180); evidence: PMID 11554468, 17488821. Note: Efforts to identify the Golgi-localized glucan synthase responsible for xyloglucan biosynthesis by traditional methods of protein purification have not been successful [PMID 6457048, 8363577]. Because of the structural similarity between the β-linked glycan chains of xyloglucan and those of cellulose, the cellulose synthase-like (CSL) genes were suggested as candidates, and several results supported this suggestion [PMID 16574868, 19321749, 20497371]. The CSLC4 gene of Arabidopsis thaliana was found based on its homology with the CSLC gene of Tropaeolum majus (common Nasturium). The CSLC gene is highly upregulated during a growth phase during which nasturium accumulates large quantities of xyloglucan as a storage polysaccharide. The Arabidopsis CSLC4 gene was cloned and expressed in the yeast Pichia pastoris. Even though the protein could be detected in Pichia pastoris cell extracts, no in vitro activity could be measured. However, cells expressing the gene accumulated soluble β-1,4-linked glucans oligosaccharides of between four and six residues in length. Pichia pastoris cells co-expressing both the Arabidopsis thaliana CSLC4 gene and the XXT1 gene (encoding xyloglucan 6-xylosyltransferase 1) accumulated much longer β-1,4-glucans, suggesting that the XT1 and CSLC4 proteins interact directly or indirectly to extend the length of the product.
2. a 1,4-β-D-glucan + UDP-α-D-xylose => a GXGG xylogulcan + UDP (EC 2.4.2.39; RXN-9461)
   enzyme: 1,4-β-D-glucan xylosyltransferase [Arabidopsis thaliana], encoded by XT2 (AT4G02500); evidence: PMID 16982611. Note: This enzyme, which belongs to CAZy glycosyl transferase family GT34, catalyzes the transfer of xylose from UDP-α-D-xylose onto β(1,4)-linked glucan chains The enzyme preferentially adds one xylose to unsubstituted glucans at the fourth position from the reducing end. When using cellopentaose (GGGGG) as substrate the enzyme produced mostly GXGGG, with minor amounts of XGGGG and GGXGG. Activity with cellohexaose was 4-fold higher, and produced GGXGGG. Under high donor concentrations and longer incubation time the enzyme also adds a second xylose at the third position from the reducing end, forming GGXXGG. Very small amounts of tri-xylosylated molecules GXXXGG) were also detected. The Arabidopsis thaliana XXT2 gene was cloned and overexpressed in insect cells, and detergent-slubilized extracts were analyzed for activity. The activities of XXT1 and XXT2 appear identical in vitro.
   enzyme: xyloglucan 6-xylosyltransferase [Arabidopsis thaliana], encoded by XT2 (AT4G02500); evidence: PMID 16982611. Note: This enzyme, which belongs to CAZy glycosyl transferase family GT34, catalyzes the transfer of xylose from UDP-α-D-xylose onto β(1,4)-linked glucan chains The enzyme preferentially adds one xylose to unsubstituted glucans at the fourth position from the reducing end. When using cellopentaose (GGGGG) as substrate the enzyme produced mostly GXGGG, with minor amounts of XGGGG and GGXGG. Activity with cellohexaose was 4-fold higher, and produced GGXGGG. Under high donor concentrations and longer incubation time the enzyme also adds a second xylose at the third position from the reducing end, forming GGXXGG. Very small amounts of tri-xylosylated molecules GXXXGG) were also detected. The Arabidopsis thaliana XXT2 gene was cloned and overexpressed in insect cells, and detergent-slubilized extracts were analyzed for activity. The activities of XXT1 and XXT2 appear identical in vitro.
   enzyme: α-xylosyltransferase [Pisum sativum], gene not recorded
   enzyme: α-xylosyltransferase [Arabidopsis thaliana], encoded by XT1 (AT3G62720); evidence: PMID 12032363, 16982611. Note: This enzyme, which belongs to CAZy glycosyl transferase family GT34, catalyzes the transfer of xylose from UDP-α-D-xylose onto β(1,4)-linked glucan chains The enzyme preferentially adds one xylose to unsubstituted glucans at the fourth position from the reducing end. When using cellopentaose (GGGGG) as substrate the enzyme produced mostly GXGGG, with minor amounts of XGGGG and GGXGG. Activity with cellohexaose was 4-fold higher, and produced GGXGGG. Under high donor concentrations and longer incubation time the enzyme also adds a second xylose at the third position from the reducing end, forming GGXXGG. Very small amounts of the tri-xylosylated molecule GXXXGG were also detected. The Arabidopsis thaliana XXT1 gene was cloned and overexpressed in the yeast Pichia pastoris, and the recombinant protein was patially purified and analyzed for activity. A preformed precursor molecule is necessary for the addition of xylose. The enzyme from pea requires a minimum size of five glucose residues, while the enzyme from Arabidopsis requires only four. Large molecules, such as carboxymethyl cellulose, were also used. The activities of XXT1 and XXT2 appear identical in vitro.
3. a GXGG xylogulcan + 2 UDP-α-D-xylose => an XXXG xylogulcan + 2 UDP + 2 H+ (EC 2.4.2.39; RXN-12415)
   no enzyme is linked to this step in the database
4. UDP-α-D-galactose + an XXXG xylogulcan => an XXLG xylogulcan + UDP (RXN-9462)
   enzyme: xyloglucan galactosyltransferase [Arabidopsis thaliana], encoded by KAM1 (AT2G20370); located in Golgi apparatus; evidence: PMID 12837954, 15863516. Note: Biochemical analysis using crude extracts from Komagataella pastoris cells over-expressing the Arabidopsis thaliana KAM1 protein using radiolabeled UDP-α-D-galactose as the donor substrate revealed that this xyloglucan galactosyltransferase attaches a D-galactose residue specifically to the third xylose residue within the XXXG core structure. The KAM1 gene product has also been implicated in endomembrane organization, and appears to be necessary for cell elongation.
5. UDP-α-D-galactose + an XXLG xylogulcan => an XLLG xylogulcan + UDP (RXN-12418)
   no enzyme is linked to this step in the database
6. GDP-β-L-fucose + an XLLG xylogulcan => an XLFG xylogulcan + GDP + H+ (EC 2.4.1; RXN-9463)
   enzyme: α-1,2-fucosyltransferase [Pisum sativum], gene not recorded; evidence: PMID 1550346. Note: Purifie xyloglucan (XG) fucosyltransferase from growing pisum epicotyl tissue was shown to catalize the fucosylation of the galactose residue attached to the to the third xylose residue within the XXXG core structure.
   enzyme: xyloglucan α-1,2-fucosyltransferase [Arabidopsis thaliana], encoded by AtFUT1 (AT2G03220); located in Golgi apparatus; evidence: PMID 10373113, 11854459, 11743104. Note: Xyloglucan α-1,2-fucosyltransferase is a glycosyltransferase family 37 (GT37) enzyme that adds the terminal fucosyl residue on xyloglucan side chains in many plants. The enzyme was originally was purified from pea epicotyls, and the homologous AtFUT1 gene was identified in Arabidopsis thaliana. The gene was cloned and expressed in COS cells, and xyloglucan α-1,2-fucosyltransferase activity was demonstrated in the cell extracts. Cell walls of Arabidopsis thaliana mutants lacking KAM1 contain less than 2% of the wild-type amount of fucosylated xyloglucan. Despite this alteration in structure, mur2 plants show a normal growth habit and wall strength. Several related enzymes have been discovered, but do not appear to be involved in xyloglucan synthesis.

Genes (5): CSLC4, XT2, XT1, KAM1, AtFUT1
